Curated chemical-gene interactions, Comparative Toxicogenomics Database
Organism: Rattus norvegicus

The compound results in decreased activity of protein:
- Pgd (PMID 15558954)

Compound: Cefepime (MeSH D000077723)
